MNXR152193: murein D,D-carboxypeptidase (murein5px4p) (periplasm)

Reaction: D-alanine (MNXM1105731) + two disacharide linked murein units, tetrapeptide corsslinked tetrapeptide (A2pm->D-ala) (middle of chain) (MNXM737825) = two disacharide linked murein units, pentapeptide crosslinked tetrapeptide (A2pm->D-ala) (middle of chain) (MNXM88338) + H2O (WATER)
Not balanced or not checked.
Compounds:
- D-alanine (MNXM1105731; chebi:57416), C3H7NO2, charge 0, SMILES C[C@@H]([NH3+])C(=O)[O-]
- two disacharide linked murein units, tetrapeptide corsslinked tetrapeptide (A2pm->D-ala) (middle of chain) (MNXM737825; seedM:cpd15506)
- two disacharide linked murein units, pentapeptide crosslinked tetrapeptide (A2pm->D-ala) (middle of chain) (MNXM88338; metacycM:CPD0-2278), C77H121N15O40, charge 0, SMILES CC(=O)NC1=COC(CO)C2OC3OC(CO)C(OC4OC(CO)C(OC5OC(CO)C(O)C(O)C5NC(C)=O)C(OC(C)C(=O)NC(C)C(=O)NC(CCC(=O)O)C(=O)NC(CCCC(N)C(=O)O)C(=O)NC(C)C(=O)NC(C(=O)O)CCCC(C(=O)NC(C)C(=O)NC(C)C(=O)O)NC(=O)C(CCC(=O)O)NC(=O)C(C)NC(=O)C(C)OC12)C4NC(C)=O)C(O)C3NC(C)=O
- H2O (WATER; mnx:WATER), H2O, charge 0, SMILES [H]O[H]
EC numbers: 3.4.16.4 (serine-type D-Ala-D-Ala carboxypeptidase)

The same reaction in each source database:
- ModelSEED rxn08890 (murein D,D-carboxypeptidase (murein5px4p) (periplasm); MDDCP1pp; murein D,D-carboxypeptidase (murein5px4p)): H2O + two disacharide linked murein units, pentapeptide crosslinked tetrapeptide (A2pm->D-ala) (middle of chain) = D-Alanine + two disacharide linked murein units, tetrapeptide corsslinked tetrapeptide (A2pm->D-ala) (middle of chain)
